Candidate Homo sapiens genes, from OCR of the figure and alias matching: MCL1, BAD, BID, XPA, XPC

Caption: Hypothetical model to sensitize GC. DNA damage caused by CDDP leads to activation of NER, XPC is already in the nucleus and proteins XPA and XPD translocate to the nucleus to repair the lesion. Resistant cells repair properly the DNA and survive, however, if repair is not efficient, the mitochondrial apoptosis pathway is induced by Mcl-1 degradation and Bid and Bad induction. Option 1 (red circle) proposes the inhibition of XP proteins, and option 2 (green circle) proposes the use of BH3 only mimetics.
Paper: XPA, XPC, and XPD Modulate Sensitivity in Gastric Cisplatin Resistance Cancer Cells. Natalia Pajuelo-Lozano, et al. Front Pharmacol. 2018;9:1197. PMC6199368, F5
Pathway figure: Hypothetical model to sensitize GC
